Data on one enzyme class from the literature (BRENDA)

Kato, N.; Suzuki, H.; Okumura, H.; Takahashi, S.; Osada, H. A point mutation in ftmD blocks the fumitremorgin biosynthetic pathway in Aspergillus fumigatus strain Af293 (2013), Biosci. Biotechnol. Biochem., 77, 1061-1067.
Organisms: Aspergillus fumigatus, Aspergillus fumigatus Af293
Natural substrates and products: S-adenosyl-L-methionine + 6-hydroxytryprostatin B -> S-adenosyl-L-homocysteine + tryprostatin A [Aspergillus fumigatus, Aspergillus fumigatus Af293]
KM: 0.0045 mM for S-adenosyl-L-methionine (mutant enzyme R202L, at pH 6.8 and 15°C) [Aspergillus fumigatus]; 0.011 mM for S-adenosyl-L-methionine (wild type enzyme, at pH 6.8 and 15°C) [Aspergillus fumigatus]; 0.021 mM for 6-hydroxytryprostatin B (wild type enzyme, at pH 6.8 and 15°C) [Aspergillus fumigatus]; 0.12 mM for 6-hydroxytryprostatin B (mutant enzyme R202L, at pH 6.8 and 15°C) [Aspergillus fumigatus]
kcat: 2-8 s-1 for S-adenosyl-L-methionine (wild type enzyme, at pH 6.8 and 15°C) [Aspergillus fumigatus]; 6.9 s-1 for S-adenosyl-L-methionine (mutant enzyme R202L, at pH 6.8 and 15°C) [Aspergillus fumigatus]; 8.2 s-1 for 6-hydroxytryprostatin B (mutant enzyme R202L, at pH 6.8 and 15°C) [Aspergillus fumigatus]; 27 s-1 for 6-hydroxytryprostatin B (wild type enzyme, at pH 6.8 and 15°C) [Aspergillus fumigatus]
kcat/KM: 66 mM-1 s-1 for 6-hydroxytryprostatin B (mutant enzyme R202L, at pH 6.8 and 15°C) [Aspergillus fumigatus]; 1300 mM-1 s-1 for 6-hydroxytryprostatin B (wild type enzyme, at pH 6.8 and 15°C) [Aspergillus fumigatus]; 1500 mM-1 s-1 for S-adenosyl-L-methionine (mutant enzyme R202L, at pH 6.8 and 15°C) [Aspergillus fumigatus]; 2500 mM-1 s-1 for S-adenosyl-L-methionine (wild type enzyme, at pH 6.8 and 15°C) [Aspergillus fumigatus]
Variants: R202L (the mutant has 19.7times lower catalytic efficiency compared to the wild type enzyme) [Aspergillus fumigatus]
Subunits: homodimer (2 * 64000, SDS-PAGE) [Aspergillus fumigatus]
Molecular weight: 64000 Da (2 * 64000, SDS-PAGE) [Aspergillus fumigatus]
pH optimum: 6.8 [Aspergillus fumigatus]
pH range: 6-7 (the wild type enzyme shows about 42% activity at pH 6.0, about 78% activity at pH 6.5, and about 90% activity at pH 7.0) [Aspergillus fumigatus]
Temperature optimum: 15 °C [Aspergillus fumigatus]
Temperature range: 10-40 °C (the wild type enzyme shows 100% activity at 10°C, about 95% activity at 20°C, about 75% activity at 30°C, about 35% activity at 35°C, and no activity at 40°C) [Aspergillus fumigatus]
Cloning: expressed in Escherichia coli BL21(DE3) cells [Aspergillus fumigatus]
Purification: Talon-Co2+ column chromatography [Aspergillus fumigatus]

Shah, G.R.; Wesener, S.R.; Cheng, Y.Q. Engineered production of tryprostatins in E. coli through reconstitution of a partial ftm biosynthetic gene cluster from Aspergillus sp. (2015), Jacobs J. Biotechnol. Bioeng., 2, 009.
Organisms: Aspergillus fumigatus
Natural substrates and products: S-adenosyl-L-methionine + 6-hydroxytryprostatin B -> S-adenosyl-L-homocysteine + tryprostatin A
Cofactors: S-adenosyl-L-methionine
Function: evolution (all ftm genes are expressed almost equally well in both Af293 and BM939 strains. But a point mutation found in ftmD in the genome of Af293 causes an arginine to leucine substitution at position 202 of FtmD, resulting in a dramatic decrease of the catalytic efficiency of FtmD. This mutated form of FtmD appeared not functioning under physiological conditions in Af293 to produce any detectable levels of TPS-A or any downstream metabolites)
Variants: engineered production of tryprostatins in Escherichia coli through reconstitution of a partial ftm biosynthetic gene cluster from Aspergillus sp., i.e. four genes, ftmABCD, on two compatible plasmids
Cloning: gene ftmD, encoded in the ftm gene cluster, recombinant expression in Escherichia coli strain BL21(DE3)

Enzyme: EC 2.1.1.293: 6-hydroxytryprostatin B O-methyltransferase.
BRENDA pathways: fumitremorgin biosynthesis
MetaCyc pathways: fumitremorgin C biosynthesis
Kato 2013, Protein: ftmD (B9WZX2) [Aspergillus fumigatus, Aspergillus fumigatus Af293]
Kato 2013, Names used: ftmD [Aspergillus fumigatus]
Shah 2015, Protein: ftmD (Q4WAW6) (Af293 R202L variant; isolates Af293, A1163 and BM939, gene ftmD)
Shah 2015, Names used: ftmD